MNXR132046: 2,5-dioxovalerate dehydrogenase

Reaction: glutaraldehyde + NADP(+) + H2O = 5-oxopentanoate + 2 H(+) + NADPH
Mass and charge balanced.
Compounds:
- glutaraldehyde (MNXM11699; chebi:64276), C5H8O2, charge 0, SMILES O=CCCCC=O
- NADP(+) (MNXM5; chebi:58349), C21H25N7O17P3, charge -3, SMILES NC(=O)C1=CC=C[N+]([C@@H]2O[C@H](COP(=O)([O-])OP(=O)([O-])OC[C@H]3O[C@@H](N4C=NC5=C4N=CN=C5N)[C@H](OP(=O)([O-])[O-])[C@@H]3O)[C@@H](O)[C@H]2O)=C1
- H2O (WATER; mnx:WATER), H2O, charge 0, SMILES [H]O[H]
- 5-oxopentanoate (MNXM1410; chebi:16120), C5H7O3, charge -1, SMILES O=CCCCC(=O)[O-]
- H(+) (MNXM1; mnx:PROTON), H, charge 1, SMILES [H+]
- NADPH (MNXM738702; chebi:57783), C21H26N7O17P3, charge -4, SMILES NC(=O)C1=CN([C@@H]2O[C@H](COP(=O)([O-])OP(=O)([O-])OC[C@H]3O[C@@H](N4C=NC5=C4N=CN=C5N)[C@H](OP(=O)([O-])[O-])[C@@H]3O)[C@@H](O)[C@H]2O)C=CC1
EC numbers: 1.2.1.26 (2,5-dioxovalerate dehydrogenase); 1.2.1.4 (aldehyde dehydrogenase (NADP(+)))

The same reaction in each source database:
- SABIO-RK 13441: H2O + NADP+ + Glutaral = H+ + NADPH + 5-Oxopentanoate
